Curated chemical-gene interactions, Comparative Toxicogenomics Database
Organism: organism not stated

The compound results in decreased activity of protein:
- PTGS2 (PMID 17225004)

The compound results in decreased expression of:
- PTGS2 (PMID 22168216)

Compound: Etoricoxib (MeSH D000077613)
